A biochemical reaction

Equation:
4-Imidazolone-5-propanoate <=> Urocanate + H2O

Compounds:
- H2O (C00001, H2O)
- Urocanate (C00785, C6H6N2O2)
- 4-Imidazolone-5-propanoate (C03680, C6H8N2O3)

Substrate-product pairs:
- Urocanate / 4-Imidazolone-5-propanoate (RC00804)

Pathways:
- Histidine metabolism (map00340)
- Metabolic pathways (map01100)

Modules:
- Histidine degradation, histidine => N-formiminoglutamate => glutamate (M00045)

This reaction is 4,5-dihydro-4-oxo-5-imidazolepropanoate hydro-lyase.
KEGG reaction R02914

Enzymes:
- urocanate hydratase (EC 4.2.1.49)

Orthologs:
- urocanate hydratase (hutU, UROC1, K01712): human UROC1

Comment:
- multi-step reaction
- covalent intermediate with NAD+

Cross-references:
- RHEA: 13104
